Gastric cancer and Hedgehog signaling pathway: emerging new paradigms
Gastric cancer and Hedgehog signaling pathway: emerging new paradigms. Adamu Ishaku Akyala, et al. Genes Cancer. 2018 Jan;9(1-2):1-10. PMC5931255, F1

In the ‘OFF’ state, Patch inhibits the activity of SMO. Inactive SMO is unable to inhibit Sufu, which promotes processing of the Gli transcription factors in favour of shorter, transcriptional repressor forms (GliR). In the ‘ON’ state, Hh ligands bind to and inhibit Patch, thus releasing SMO activity and in turn blocking Sufu. Gli processing is then shut down, leading to the accumulation of transcriptional activator forms (GlIA).

Candidate Homo sapiens genes, from OCR of the figure and alias matching: OPN1LW, PRKACG, DHH, PTCH1, IHH, SHH, PRKAR2B, PTCH2, PRKAR1B, PRKAR2A, PRKAR1A, PRKACA, PRKACB
